Histrelin (USAN/INN)
KEGG drug D02369
Also called: Vantas (TN)

Properties:
  Formula: C66H86N18O12
  Exact mass: 1322.6673
  Mol weight: 1323.50

Efficacy:
  Antineoplastic, Gonadotropin-releasing hormone receptor agonist

Targets:
  GNRHR

Pathways of the targets:
  Neuroactive ligand-receptor interaction (hsa04080)
  GnRH signaling pathway (hsa04912)

Class:
  Hormonal agent
  DG01494  Gonadotropin-releasing hormone receptor agonist

Classification:
  Anatomical Therapeutic Chemical (ATC) classification > L ANTINEOPLASTIC AND IMMUNOMODULATING AGENTS > L02 ENDOCRINE THERAPY > L02A HORMONES AND RELATED AGENTS > L02AE Gonadotropin releasing hormone analogues > L02AE05 Histrelin
  Drug groups > Hormonal agent > DG01494  Gonadotropin-releasing hormone receptor agonist > DG00733  Histrelin
  Target-based classification of drugs > G Protein-coupled receptors > Rhodopsin family > Gonadotropin-releasing hormone > GNRHR

Comment:
  Same as: C07671
  ATC code: L02AE05
  Chemical structure group: DG00733
  Product (DG00733): D02116<US>

Cross-references:
  CAS: 76712-82-8
  PubChem: 7849428
  LigandBox: D02369
  NIKKAJI: J39.173E
